GRB2-SOS-IRS-SHC complex

Organism: Homo sapiens
Cofactors: Phosphate, Phosphate

Subunits
Insulin receptor substrate 1 (IRS1, UniProt P35568)
SHC-transforming protein 1 (SHC1, UniProt P29353)
Growth factor receptor-bound protein 2 (GRB2, UniProt P62993). Isoform GRB3-3 does not bind to phosphorylated epidermal growth factor receptor (EGFR) but inhibits EGF-induced transactivation of a RAS-responsive element. Isoform GRB3-3 acts as a dominant negative protein over GRB2 and by suppressing proliferative signals, may trigger active programmed cell death
Son of sevenless homolog 1 (SOS1, UniProt Q07889). Promotes the exchange of Ras-bound GDP by GTP

Reactions catalysed
GTPase HRas with GDP + Guanosine triphosphate => GTPase HRas with GTP + Guanosine diphosphate

Reactions it takes part in
GRB2-IRS-SHC complex + Son of sevenless homolog 1 => GRB2-SOS-IRS-SHC complex